Automatic matches of the figure's words to Homo sapiens gene names (unchecked): EGFR, ALK, RET, EML4, KRAS, BRAF, CDK4, CDK6, MTOR, ROS1

Caption: Molecular targets and therapeutic interventions in non-small cell lung cancer treatment. The depicted schematic provides a concise overview of the key molecular targets in NSCLC and the suite of targeted therapies designed to intervene. It encompasses a spectrum of inhibitors for pathways such as EGFR, ALK, VEGFR, MET, and RET, as well as agents that modulate the KRAS, BRAF, MEK, and the PI3K/AKT/mTOR cascades. Featured as well are the CDK4/6 inhibitors, a novel class of drugs that govern cell cycle progression. Each therapeutic agent is specified by its target, underscoring the targeted approach integral to contemporary NSCLC treatment paradigms
Paper: Advancements in NSCLC. Jianan Xu, et al. Am J Clin Oncol. 2024 Jun;47(6). PMC11107893, F1
Pathway figure: Molecular targets and therapeutic interventions in non-small cell lung cancer treatment
